Updated Review on Ozone Therapy in Pain Medicine
Updated Review on Ozone Therapy in Pain Medicine. Francisco Javier Hidalgo-Tallón, et al. Front Physiol. 2022;13:840623. PMC8904924, F1

The chemical reaction between ozone and PUFA (poli-unsaturated fatty acids) in the insterstitial water (or plasma) produce several ROS, mainly H2O2, and several LOPs, mainly 4-HNE (4-hydroxynonenal). Almost all H2O2 is kidnaped by erythrocytes (not reflected in this figure) if present. In nucleated cells, LOPs activates the NRF2 pathway, inducing the production of ARE (antioxidant response elements) and blocking the NFKB pathway. A small amount of H2O2 stimulates the NFKB pahtway, usually balanced with the NRF2 blocking action, producing a inmmunomodulation.

Candidate Homo sapiens genes, from OCR of the figure and alias matching: CAT, NQO1, KEAP1, IL2, IL7, IL6, IL4, IL10, IL13
